iAM_Pk459: Reactions with no subsystem (part 2 of 2)
Organism: Plasmodium knowlesi strain H
300 reactions and 162 genes.

reaction | equation | compartment | EC | gene rule | PMID
AGPAT1_16_0_20_5: 1-acylglycerol-3-phosphateO-acyltransferase 1(C16:0,C20:4) | Lysophosphatidic acid(plasmodium,C16:0) + C20:4-CoA -> Coenzyme A + Phosphatidic acid(plasmodium,C16:0,C20:4) | cytosol | - | PKNH_1238000 | -
PPAP_16_0_20_5: Phosphatidic acid phosphatase(C16:0,C20:4) | H2O + Phosphatidic acid(plasmodium,C16:0,C20:4) -> Diacylglycerol(plasmodium,C16:0,C20:4) + Phosphate | cytosol | - | PKNH_0839900 or PKNH_0113300 | -
DAGK_16_0_20_4: Diacylglycerol Kinase(C16:0,C20:4) | ATP + Diacylglycerol(plasmodium,C16:0,C20:4) -> ADP + H+ + Phosphatidic acid(plasmodium,C16:0,C20:4) | cytosol | - | PKNH_1209600 or PKNH_0729100 | -
CEPTC_16_0_20_5: Choline phospho transferase(C16:0,C20:4) | CDPcholine + Diacylglycerol(plasmodium,C16:0,C20:4) -> CMP + H+ + Phosphatidyl choline(plasmodium,C16:0,C20:4) | cytosol | - | PKNH_1121500 | -
LCAT1e_16_0_20_4: Phosphatidyl choline-sterolO-acyl transferase | Chsterol c + Phosphatidyl choline(plasmodium,C16:0,C20:4) -> Lysophosphatidyl choline(plasmodium,C20:4) + (chole)sterol ester | cytosol | - | PKNH_1120200 | -
LPASE_20_5: Lysophospholipase(C20:4) | H2O + Lysophosphatidyl choline(plasmodium,C20:4) -> Arachidonic acid + Sn-Glycero-3-phosphocholine + H+ | cytosol | - | PKNH_0108300 or PKNH_1301100 or PKNH_0108400 or PKNH_0516400 | -
PLA2_2_16_0_20_5: Phospholipase A2(C16:0,C20:4) | H2O + Phosphatidyl choline(plasmodium,C16:0,C20:4) -> Arachidonic acid + H+ + Lysophosphatidyl choline(plasmodium,C16:0) | cytosol | - | PKNH_0412000 or PKNH_1113500 or PKNH_0402300 | -
PLA2_2_16_0_20_4_artficial: Phospholipase A2(C16:0,C20:4) | H2O + Phosphatidyl choline(plasmodium,C16:0,C20:4) -> H+ + Hexadecanoate (n-C16:0) + Lysophosphatidyl choline(plasmodium,C20:4) | cytosol | - | PKNH_0412000 or PKNH_1113500 or PKNH_0402300 | -
GPAM_pf_18_0: Glycerol-3-phosphateacyltransferase(C18:0) | Glycerol 3-phosphate + Stearoyl-CoA (n-C18:0CoA) -> Lysophosphatidic acid(plasmodium,C18:0) + Coenzyme A | cytosol | - | PKNH_1431900 or PKNH_1418900 | -
AGPAT1_18_0_18_3: 1-acylglycerol-3-phosphateO-acyl transferase1(C18:0,C18:0) | Lysophosphatidic acid(plasmodium,C18:0) + Stearoyl-CoA (n-C18:0CoA) -> Coenzyme A + Phosphatidic acid(plasmodium,C18:0,C18:0) | cytosol | - | PKNH_1238000 | -
PPAP_18_0_18_3: Phosphatidic acid phosphatase(C18:0,C18:0) | H2O + Phosphatidic acid(plasmodium,C18:0,C18:0) -> Diacylglycerol(plasmodium,C18:0,C18:0) + Phosphate | cytosol | - | PKNH_0839900 or PKNH_0113300 | -
DGATpf_18_0_18_0_ocdcea: Diacylglycerol acyl transferase | Diacylglycerol(plasmodium,C18:0,C18:0) + Octadecenoyl-CoA (n-C18:1CoA) -> Coenzyme A + 1,2-dioctadecanoyl-3-(9Z-octadecenoyl)-sn-glycerol | cytosol | - | PKNH_0818500 | -
TAGAH_pf_18_0_18_0_18_1: Triacylglycerol acyl hydrolase(18:1/18:2/18:2) | H2O + 1,2-dioctadecanoyl-3-(9Z-octadecenoyl)-sn-glycerol -> Diacylglycerol(plasmodium,C18:0,C18:0) + H+ + Octadecenoate (n-C18:1) | cytosol | - | PKNH_0722000 or PKNH_1331600 or PKNH_0924500 | -
DAGK_18_0_18_0: Diacylglycerol Kinase(C18:0,C18:0) | ATP + Diacylglycerol(plasmodium,C18:0,C18:0) -> ADP + H+ + Phosphatidic acid(plasmodium,C18:0,C18:0) | cytosol | - | PKNH_1209600 or PKNH_0729100 | -
CDS_18_0_18_3: Phosphatidate cytidyly transferase(C18:0,C18:0) | CTP + H+ + Phosphatidic acid(plasmodium,C18:0,C18:0) -> CDP diacylglycerol(plasmodium,C18:0,C18:0) + Diphosphate | cytosol | - | PKNH_1348400 | -
CDIPTr_18_0_18_3: Phosphatidylinositol synthase(plasmodium,C18:0,C18:0) | CDP diacylglycerol(plasmodium,C18:0,C18:0) + Myo-Inositol <-> CMP + H+ + Phosphatidyl inositol(plasmodium,C18:0,C18:0) | cytosol | - | PKNH_1416300 | -
AGPAT1_18_0_18_4: 1-acylglycerol-3-phosphateO-acyl transferase1(C18:0,C18:1) | Lysophosphatidic acid(plasmodium,C18:0) + Octadecenoyl-CoA (n-C18:1CoA) -> Coenzyme A + Phosphatidic acid(plasmodium,C18:0,C18:1) | cytosol | - | PKNH_1238000 | -
PPAP_18_0_18_4: Phosphatidic acid phosphatase(C18:0,C18:1) | H2O + Phosphatidic acid(plasmodium,C18:0,C18:1) -> Diacylglycerol(plasmodium,C18:0,C18:1) + Phosphate | cytosol | - | PKNH_0839900 or PKNH_0113300 | -
DGATpf_18_0_18_1_pmtcoa: Diacylglycerol acyl transferase | Diacylglycerol(plasmodium,C18:0,C18:1) + Palmitoyl-CoA (n-C16:0CoA) -> Coenzyme A + Triacylglycerol(18:0/18:1(9Z)/16:0) or 1-palmitoyl-2-stearoyl-3-oleoyl-glycerol | cytosol | - | PKNH_0818500 | -
TAGAH_pf_18_0_18_1_16_0: Triacylglycerol acyl hydrolase(18:0/18:1(9Z)/16:0) | H2O + Triacylglycerol(18:0/18:1(9Z)/16:0) or 1-palmitoyl-2-stearoyl-3-oleoyl-glycerol -> Diacylglycerol(plasmodium,C18:0,C18:1) + H+ + Hexadecanoate (n-C16:0) | cytosol | - | PKNH_0722000 or PKNH_1331600 or PKNH_0924500 | -
DAGK_18_0_18_1: Diacylglycerol Kinase(C18:0,C18:1) | ATP + Diacylglycerol(plasmodium,C18:0,C18:1) -> ADP + H+ + Phosphatidic acid(plasmodium,C18:0,C18:1) | cytosol | - | PKNH_1209600 or PKNH_0729100 | -
CDS_18_0_18_4: Phosphatidate cytidyly transferase(C18:0,C18:1) | CTP + H+ + Phosphatidic acid(plasmodium,C18:0,C18:1) -> CDP diacylglycerol(plasmodium,C18:0,C18:1) + Diphosphate | cytosol | - | PKNH_1348400 | -
CDIPTr_18_0_18_4: Phosphatidylinositol synthase(plasmodium,C18:0,C18:1) | CDP diacylglycerol(plasmodium,C18:0,C18:1) + Myo-Inositol <-> CMP + H+ + Phosphatidyl inositol(plasmodium,C18:0,C18:1) | cytosol | - | PKNH_1416300 | -
PIACGT_18_0_18_1: Phosphatidyl inositol N-acetylglucosaminyl transferase(plasmodium,C18:0,C18:1) | Phosphatidyl inositol(plasmodium,C18:0,C18:1) + UDP-N-acetyl-D-glucosamine -> N-Acetyl-D-glucosaminyl phosphatidyl inositol(plasmodium,C18:0,C18:1) + H+ + UDP | cytosol | - | PKNH_1131500 or PKNH_0617200 or PKNH_0734000 or PKNH_0939200 | -
ACGPID_18_0_18_1: N-acetylglucosaminyl phosphatidylinositol deacetylase(plasmodium,C18:0,C18:1) | N-Acetyl-D-glucosaminyl phosphatidyl inositol(plasmodium,C18:0,C18:1) + H2O -> Acetate + D-glucosaminyl phosphatidyl inositol(plasmodium,C18:0,C18:1) | cytosol | - | PKNH_0709000 or PKNH_1125500 | -
GPIAT_18_0_18_1_16_0: Glucosaminylphosphatidylinositolacetyltransferase(plasmodium,C18:0,C18:1,C16:0) | D-glucosaminyl phosphatidyl inositol(plasmodium,C18:0,C18:1) + Palmitoyl-CoA (n-C16:0CoA) -> Coenzyme A + Glucosaminyl-acylphosphatidyl inositol(plasmodium,C18:0,C18:1,inositol-C16:0) | cytosol | - | PKNH_1134700 | -
PIK4_18_0_18_3: Phosphatidyl inositol 4-kinase(C18:0,C18:1) | ATP + Phosphatidyl inositol(plasmodium,C18:0,C18:1) -> ADP + H+ + 1-Phosphatidyl-1D-myo-inositol4-phosphate(plasmodium,C18:0,C18:1) | cytosol | - | PKNH_0512600 or PKNH_1023800 or PKNH_0831100 | -
PI4P5K_18_0_18_3: Phosphatidyl inositol 4-phosphate5-kinase(C18:0,C18:1) | ATP + 1-Phosphatidyl-1D-myo-inositol4-phosphate(plasmodium,C18:0,C18:1) -> ADP + H+ + Phosphatidyl inositol4,5-bisphosphate(plasmodium,C18:0,C18:1) | cytosol | - | PKNH_0203300 or PKNH_0927600 or PKNH_0615900 | -
PI45PLC_18_0_18_3: Phosphatidyl inositol 4,5-bisphosphatephospholipase C(C18:0,C18:1) | H2O + Phosphatidyl inositol4,5-bisphosphate(plasmodium,C18:0,C18:1) -> Diacylglycerol(plasmodium,C18:0,C18:1) + H+ + 1D myo Inositol 1 4 5 trisphosphate | cytosol | - | PKNH_0813300 | -
DAGAH180181: 1,2-diacyl-sn-glycerolacyl hydrolase(C18:0,C18:1) | Diacylglycerol(plasmodium,C18:0,C18:1) + H2O -> H+ + 1-monoacylglycerol (18:0) + Octadecenoate (n-C18:1) | cytosol | - | PKNH_0722000 or PKNH_1331600 or PKNH_0924500 | -
PI3P4K_18_0_18_1_EC_2_7_1_137: Phosphatidyl inositol3-phosphate4-kinase(C18:0,C18:1) | ATP + 1-Phosphatidyl-1D-myo-inositol4-phosphate(plasmodium,C18:0,C18:1) -> ADP + H+ + Phosphatidylinositol 3,4-bisphosphate(plasmodium,C18:0,C18:1) | cytosol | - | PKNH_1017900 or PKNH_0831100 | -
PI34P5K_18_0_18_3: Phosphatidyl inositol3,4,5triphosphate(C18:0,C18:1) | ATP + Phosphatidylinositol 3,4-bisphosphate(plasmodium,C18:0,C18:1) -> ADP + H+ + Phosphatidylinositol 3,4,5-trisphosphate(plasmodium,C18:0,C18:1) | cytosol | - | PKNH_1017900 or PKNH_0831100 | -
PIK3_18_0_18_1: Phosphatidyl inositol3-kinase(C18:0,C18:1) | ATP + Phosphatidyl inositol(plasmodium,C18:0,C18:1) -> ADP + H+ + 1-Phosphatidyl-1D-myo-inositol3-phosphate(plasmodium,C18:0,C18:1) | cytosol | - | PKNH_1017900 or PKNH_0831100 | -
PI3P4K_18_0_18_1_EC_2_7_1_68: Phosphatidyl inositol3-phosphate5-kinase(C18:0,C18:1) | ATP + 1-Phosphatidyl-1D-myo-inositol3-phosphate(plasmodium,C18:0,C18:1) -> ADP + H+ + Phosphatidylinositol 3,4-bisphosphate(plasmodium,C18:0,C18:1) | cytosol | - | PKNH_0203300 or PKNH_0927600 or PKNH_0615900 | -
AGPAT1_18_0_20_5: 1-acylglycerol-3-phosphate O-acyltransferase 1(C18:0,C20:4) | Lysophosphatidic acid(plasmodium,C18:0) + C20:4-CoA -> Coenzyme A + Phosphatidic acid(plasmodium,C18:0,C20:4) | cytosol | - | PKNH_1238000 | -
CDS_18_0_20_5: Phosphatidatecytidylyl transferase(C18:0,C20:4) | CTP + H+ + Phosphatidic acid(plasmodium,C18:0,C20:4) -> CDP diacylglycerol(plasmodium,C18:0,C20:4) + Diphosphate | cytosol | - | PKNH_1348400 | -
GPAM_pf_18_1: Glycerol-3-phosphateacyltransferase(C18:1) | Glycerol 3-phosphate + Octadecenoyl-CoA (n-C18:1CoA) -> Lysophosphatidic acid(plasmodium,C18:1) + Coenzyme A | cytosol | - | PKNH_1431900 or PKNH_1418900 | -
AGPAT1_18_1_18_5: 1-acylglycerol-3-phosphateO-acyl transferase1(C18:1,C18:1) | Lysophosphatidic acid(plasmodium,C18:1) + Octadecenoyl-CoA (n-C18:1CoA) -> Coenzyme A + Phosphatidic acid(plasmodium,C18:1,C18:1) | cytosol | - | PKNH_1238000 | -
AGPAT1_18_1_18_6: 1-acylglycerol-3-phosphateO-acyl transferase1(C18:1,C18:2) | Lysophosphatidic acid(plasmodium,C18:1) + Linoleic coenzyme A -> Coenzyme A + Phosphatidic acid(plasmodium,C18:1,C18:2) | cytosol | - | PKNH_1238000 | -
PPAP_18_1_18_4: Phosphatidic acid phosphatase(C18:1,C18:2) | H2O + Phosphatidic acid(plasmodium,C18:1,C18:2) -> Diacylglycerol(plasmodium,C18:1,C18:2) + Phosphate | cytosol | - | PKNH_0839900 or PKNH_0113300 | -
DAGK_18_1_18_2: Diacylglycerol Kinase(C18:1,C18:2) | ATP + Diacylglycerol(plasmodium,C18:1,C18:2) -> ADP + H+ + Phosphatidic acid(plasmodium,C18:1,C18:2) | cytosol | - | PKNH_1209600 or PKNH_0729100 | -
CEPTC_18_1_18_4: Choline phosphotransferase(C18:1,C18:2) | CDPcholine + Diacylglycerol(plasmodium,C18:1,C18:2) -> CMP + H+ + Phosphatidyl choline(plasmodium,C18:1,C18:2) | cytosol | - | PKNH_1121500 | -
PCPLC_18_1_18_2: Phosphatidyl cholinephospho lipaseC(C18:1,C18:2) | H2O + Phosphatidyl choline(plasmodium,C18:1,C18:2) -> Choline phosphate + Diacylglycerol(plasmodium,C18:1,C18:2) + H+ | cytosol | - | PKNH_0813300 | -
CEPTE_18_1_18_4: Ethanolamine phosphotransferase(C18:1,C18:2) | CDPethanolamine + Diacylglycerol(plasmodium,C18:1,C18:2) -> CMP + H+ + Phosphatidyl ethanolamine(plasmodium,C18:1,C18:2) | cytosol | - | PKNH_1121500 | -
PEPLC_18_1_18_2: Phosphatidyl ethanolamine phospholipaseC(C18:1,C18:2) | H2O + Phosphatidyl ethanolamine(plasmodium,C18:1,C18:2) -> Diacylglycerol(plasmodium,C18:1,C18:2) + Ethanolamine phosphate + H+ | cytosol | - | PKNH_0813300 | -
DGATpf_18_1_18_2_lnlccoa: Diacylglycerolacyltransferase | Diacylglycerol(plasmodium,C18:1,C18:2) + Linoleic coenzyme A -> Coenzyme A + 1-(9Z-octadecenoyl)-2,3-di-(9Z,12Z-octadecadienoyl)-sn-glycerol | cytosol | - | PKNH_0818500 | -
TAGAH_pf_18_1_18_2_18_2: Triacylglycerol acyl hydrolase(18:1/18:2/18:2) | H2O + 1-(9Z-octadecenoyl)-2,3-di-(9Z,12Z-octadecadienoyl)-sn-glycerol -> Diacylglycerol(plasmodium,C18:1,C18:2) + H+ + Linoleic acid (all cis C18:2) n-6 | cytosol | - | PKNH_0722000 or PKNH_1331600 or PKNH_0924500 | -
PLA2_1_18_1_18_2: Phospholipase A2(C18:1,C18:2) | H2O + Phosphatidyl ethanolamine(plasmodium,C18:1,C18:2) -> H+ + Linoleic acid (all cis C18:2) n-6 + Lysophosphatidyl ethanolamine(plasmodium,C18:1) | cytosol | - | PKNH_0412000 or PKNH_1113500 or PKNH_0402300 | -
PLA2_2_18_1_18_4: Phospholipase A2(C18:1,C18:2) | H2O + Phosphatidyl choline(plasmodium,C18:1,C18:2) -> H+ + Linoleic acid (all cis C18:2) n-6 + Lysophosphatidyl choline(plasmodium,C18:1) | cytosol | - | PKNH_0412000 or PKNH_1113500 or PKNH_0402300 | -
AGPAT1_18_1_20_5: 1-acylglycerol-3-phosphateO-acyl transferase 1(C18:1,C20:4) | Lysophosphatidic acid(plasmodium,C18:1) + C20:4-CoA -> Coenzyme A + Phosphatidic acid(plasmodium,C18:1,C20:4) | cytosol | - | PKNH_1238000 | -
CDS_18_1_20_5: Phosphatidatecytidylyl transferase(C18:1,C20:4) | CTP + H+ + Phosphatidic acid(plasmodium,C18:1,C20:4) -> CDP diacylglycerol(plasmodium,C18:1,C20:4) + Diphosphate | cytosol | - | PKNH_1348400 | -
GPAM_pf_18_2: Glycerol-3-phosphateacyltransferase(C18:2) | Glycerol 3-phosphate + Linoleic coenzyme A -> Lysophosphatidic acid(plasmodium,C18:2) + Coenzyme A | cytosol | - | PKNH_1431900 or PKNH_1418900 | -
AGPAT1_18_2_18_3: 1-acylglycerol-3-phosphateO-acyl transferase1(C18:2,C18:2) | Lysophosphatidic acid(plasmodium,C18:2) + Linoleic coenzyme A -> Coenzyme A + Phosphatidic acid(plasmodium,C18:2,C18:2) | cytosol | - | PKNH_1238000 | -
PPAP_18_2_18_3: Phosphatidic acid phosphatase(C18:2,C18:2) | H2O + Phosphatidic acid(plasmodium,C18:2,C18:2) -> Diacylglycerol(plasmodium,C18:2,C18:2) + Phosphate | cytosol | - | PKNH_0839900 or PKNH_0113300 | -
DAGK_18_2_18_2: Diacylglycerol Kinase(C18:2,C18:2) | ATP + Diacylglycerol(plasmodium,C18:2,C18:2) -> ADP + H+ + Phosphatidic acid(plasmodium,C18:2,C18:2) | cytosol | - | PKNH_1209600 or PKNH_0729100 | -
CEPTC_18_2_18_3: Choline phosphotransferase(C18:2,C18:2) | CDPcholine + Diacylglycerol(plasmodium,C18:2,C18:2) -> CMP + H+ + Phosphatidyl choline(plasmodium,C18:2,C18:2) | cytosol | - | PKNH_1121500 | -
PCPLC_18_2_18_2: Phosphatidyl cholinephospho lipaseC(C18:2,C18:2) | H2O + Phosphatidyl choline(plasmodium,C18:2,C18:2) -> Choline phosphate + Diacylglycerol(plasmodium,C18:2,C18:2) + H+ | cytosol | - | PKNH_0813300 | -
CEPTE_18_2_18_3: Ethanolamine phosphotransferase(C18:2,C18:2) | CDPethanolamine + Diacylglycerol(plasmodium,C18:2,C18:2) -> CMP + H+ + Phosphatidyl ethanolamine(plasmodium,C18:2,C18:2) | cytosol | - | PKNH_1121500 | -
PEPLC_18_2_18_2: Phosphatidyl ethanolamine phospholipaseC(C18:2,C18:2) | H2O + Phosphatidyl ethanolamine(plasmodium,C18:2,C18:2) -> Diacylglycerol(plasmodium,C18:2,C18:2) + Ethanolamine phosphate + H+ | cytosol | - | PKNH_0813300 | -
PLA2_1_18_2_18_2: Phospholipase A2(C18:2,C18:2) | H2O + Phosphatidyl ethanolamine(plasmodium,C18:2,C18:2) -> H+ + Linoleic acid (all cis C18:2) n-6 + Lysophosphatidyl ethanolamine(plasmodium,C18:2) | cytosol | - | PKNH_0412000 or PKNH_1113500 or PKNH_0402300 | -
LPASE_2_18_2: Lysophospholipase(lysophosphatidyl ethanolamine,C18:2) | H2O + Lysophosphatidyl ethanolamine(plasmodium,C18:2) -> Sn-Glycero-3-phosphoethanolamine + H+ + Linoleic acid (all cis C18:2) n-6 | cytosol | - | PKNH_0108300 or PKNH_1301100 or PKNH_0108400 or PKNH_0516400 | -
PLA2_2_18_2_18_3: Phospholipase A2(C18:2,C18:2) | H2O + Phosphatidyl choline(plasmodium,C18:2,C18:2) -> H+ + Linoleic acid (all cis C18:2) n-6 + Lysophosphatidyl choline(plasmodium,C18:2) | cytosol | - | PKNH_0412000 or PKNH_1113500 or PKNH_0402300 | -
GPIMT11er: GlcN-acylPImannosyltransferase(dol11manp),endoplasmicreticulum(lumpedreaction) | 4 Dolichylphosphate(11subunits)D-mannose + Glucosaminyl-acylphosphatidyl inositol(plasmodium,C18:0,C18:1,inositol-C16:0) -> 4 Dolichol(11subunits)phosphate + 4 H+ + Tetramannosyl-glucosaminyl-acylphosphatidyl inositol(plasmodium,C18:0,C18:1,C16:0) | endoplasmic reticulum | - | PKNH_1259800 | -
H4ET4er_16_0_16_0: H4phosphoethanolaminyltransferase,endoplasmicreticulum | Tetramannosyl-glucosaminyl-acylphosphatidyl inositol(plasmodium,C18:0,C18:1,C16:0) + Phosphatidyl ethanolamine(plasmodium,C16:0,C16:0) -> Diacylglycerol(plasmodium,C16:0,C16:0) + Mannosyl,phosphoethanolaminyl,trimannosyl-glucosaminyl-acylphosphatidyl inositol(plasmodium,C18:0,C18:1,C16:0) | endoplasmic reticulum | - | - | -
H4ET4er_16_0_18_1: H4phosphoethanolaminyltransferase,endoplasmicreticulum | Tetramannosyl-glucosaminyl-acylphosphatidyl inositol(plasmodium,C18:0,C18:1,C16:0) + Phosphatidyl ethanolamine(plasmodium,C16:0,C18:1) -> Diacylglycerol(plasmodium,C16:0,C18:1) + Mannosyl,phosphoethanolaminyl,trimannosyl-glucosaminyl-acylphosphatidyl inositol(plasmodium,C18:0,C18:1,C16:0) | endoplasmic reticulum | - | - | -
H4ET4er_16_0_18_2: H4phosphoethanolaminyltransferase,endoplasmicreticulum | Tetramannosyl-glucosaminyl-acylphosphatidyl inositol(plasmodium,C18:0,C18:1,C16:0) + Phosphatidyl ethanolamine(plasmodium,C16:0,C18:2) -> Diacylglycerol(plasmodium,C16:0,C18:2) + Mannosyl,phosphoethanolaminyl,trimannosyl-glucosaminyl-acylphosphatidyl inositol(plasmodium,C18:0,C18:1,C16:0) | endoplasmic reticulum | - | - | -
H4ET4er_18_1_18_1: H4phosphoethanolaminyltransferase,endoplasmicreticulum | Tetramannosyl-glucosaminyl-acylphosphatidyl inositol(plasmodium,C18:0,C18:1,C16:0) + Phosphatidyl ethanolamine(plasmodium,C18:1,C18:1) -> Diacylglycerol(plasmodium,C18:1,C18:1) + Mannosyl,phosphoethanolaminyl,trimannosyl-glucosaminyl-acylphosphatidyl inositol(plasmodium,C18:0,C18:1,C16:0) | endoplasmic reticulum | - | - | -
H4ET4er_18_1_18_2: H4phosphoethanolaminyltransferase,endoplasmicreticulum | Tetramannosyl-glucosaminyl-acylphosphatidyl inositol(plasmodium,C18:0,C18:1,C16:0) + Phosphatidyl ethanolamine(plasmodium,C18:1,C18:2) -> Diacylglycerol(plasmodium,C18:1,C18:2) + Mannosyl,phosphoethanolaminyl,trimannosyl-glucosaminyl-acylphosphatidyl inositol(plasmodium,C18:0,C18:1,C16:0) | endoplasmic reticulum | - | - | -
H4ET4er_18_2_18_2: H4phosphoethanolaminyltransferase,endoplasmicreticulum | Tetramannosyl-glucosaminyl-acylphosphatidyl inositol(plasmodium,C18:0,C18:1,C16:0) + Phosphatidyl ethanolamine(plasmodium,C18:2,C18:2) -> Diacylglycerol(plasmodium,C18:2,C18:2) + Mannosyl,phosphoethanolaminyl,trimannosyl-glucosaminyl-acylphosphatidyl inositol(plasmodium,C18:0,C18:1,C16:0) | endoplasmic reticulum | - | - | -
GPIMT12er: GlcN-acylPImannosyltransferase(dol12manp),endoplasmicreticulum(lumpedreaction) | 4 Dolichylphosphate(12subunits)D-mannose + Glucosaminyl-acylphosphatidyl inositol(plasmodium,C18:0,C18:1,inositol-C16:0) -> 4 Dolichol(12subunits)phosphate + 4 H+ + Tetramannosyl-glucosaminyl-acylphosphatidyl inositol(plasmodium,C18:0,C18:1,C16:0) | endoplasmic reticulum | - | PKNH_1259800 | -
LIPATPTm: Lipoate-ATP adenylate transferase(mitochondrial) | ATP + Lipoate -> Lipoyl-AMP + Diphosphate | mitochondria | - | PKNH_0721600 or PKNH_1415200 | -
LIPAMPLm: Lipoyl-adenylate protein ligase(mitochondrial) | Lipoyl-AMP -> AMP + Lipoate (protein bound) | mitochondria | - | PKNH_0721600 or PKNH_1415200 | -
LIPOCTc: Lipoyl(octanoyl)transferase(apicoplast) | H+ + Octanoyl-ACP (n-C8:0ACP) -> Acyl carrier protein + Octanoate (protein bound) | chloroplast | - | PKNH_1317600 | -
LIPOSc: Lipoate synthase(apicoplast) | [4Fe-4S] iron-sulfur cluster + 2 S-Adenosyl-L-methionine + H+ + Nicotinamide adenine dinucleotide + Octanoate (protein bound) -> [2Fe-2S] iron-sulfur cluster + 2 5'-Deoxyadenosine + 2 Fe2+ + Lipoate (protein bound) + 2 L-Methionine + Nicotinamide adenine dinucleotide - reduced | chloroplast | - | PKNH_1256700 | -
MECDPDH2yc: 2C-methyl-D-erythritol 2,4 cyclo diphosphate dehydratase(NADP),apicoplast | 2-C-methyl-D-erythritol 2,4-cyclodiphosphate + Nicotinamide adenine dinucleotide phosphate - reduced -> 1-hydroxy-2-methyl-2-(E)-butenyl 4-diphosphate + H2O + Nicotinamide adenine dinucleotide phosphate | chloroplast | - | PKNH_0607100 | -
MGSA2c: Methyglyoxylate synthase 2(from g3p,apicoplast) | Glyceraldehyde 3-phosphate -> Methylglyoxal + Phosphate | chloroplast | - | - | -
LGTHLc: Lactoyl glutathione lyase(apicoplast) | Reduced glutathione + Methylglyoxal -> (R)-S-Lactoylglutathione | chloroplast | - | PKNH_1145800 | -
GLYOXc: Hydroxyacylglutathionehydrolase(apicoplast) | H2O + (R)-S-Lactoylglutathione -> Reduced glutathione + H+ + D-Lactate | chloroplast | - | PKNH_1305400 | -
GRXRc: Glutaredoxinreductase,apicoplast | Glutaredoxin (oxidized) + 2 Reduced glutathione -> Glutaredoxin (reduced) + Oxidized glutathione | chloroplast | - | - | -
AOPRc: AOPreduction(glutaredoxin,apicoplast) | Antioxidant protein(oxidized) + Glutaredoxin (reduced) -> Antioxidant protein(reduced) + Glutaredoxin (oxidized) | chloroplast | - | PKNH_0213800 | -
AOPRXc: Hydrogenperoxidereductase(AOP,apicoplast) | Antioxidant protein(reduced) + Hydrogen peroxide -> Antioxidant protein(oxidized) + 2 H2O | chloroplast | - | PKNH_0213800 | -
AOPR2c: AOPreduction(plasmoredoxin,apicoplast) | Antioxidant protein(oxidized) + Plasmoredoxin,reduced -> Antioxidant protein(reduced) + Plasmoredoxin,oxidized | chloroplast | - | PKNH_0213800 | -
GTHP_api: Glutathioneperoxidase(apicoplast) | 2 Reduced glutathione + Hydrogen peroxide <-> Oxidized glutathione + 2 H2O | chloroplast | - | (PKNH_1234400 or PKNH_1312100) or PKNH_0213800 | -
PLRXRc: Plasmoredoxin reductase(Glutathione,apicoplast) | Oxidized glutathione + Plasmoredoxin,reduced -> 2 Reduced glutathione + Plasmoredoxin,oxidized | chloroplast | - | - | -
MGSAc: Methylglyoxal synthase(apicoplast) | Dihydroxyacetone phosphate -> Methylglyoxal + Phosphate | chloroplast | - | - | -
MTAD: Methyl thioadenosine deaminase | 5-Methylthioadenosine + H2O + H+ -> 5-Methylthioinosine + Ammonium | cytosol | - | PKNH_0614300 | -
PUNP8_1: Purine-nucleoside phosphorylase(5MTI) | 5-Methylthioinosine + Phosphate <-> 5-Methylthio-5-deoxy-D-ribose 1-phosphate + Hypoxanthine | cytosol | - | PKNH_1019800 | -
PDHapi: Pyruvate dehydrogenase(apicoplast) | Coenzyme A + Nicotinamide adenine dinucleotide + Pyruvate -> Acetyl-CoA + CO2 + Nicotinamide adenine dinucleotide - reduced | chloroplast | - | PKNH_0605000 and PKNH_0504500 and PKNH_0922300 and PKNH_1235800 | -
PGAM1_PhosHydro: Phosphoenol pyruvate phosphatase | H2O + Phosphoenolpyruvate -> Phosphate + Pyruvate | cytosol | 3.1.3.60 | PKNH_0505100 | -
PETHMTg: Phosphoethanolamine methyl transferase(golgi) | 3 S-Adenosyl-L-methionine + Ethanolamine phosphate -> 3 S-Adenosyl-L-homocysteine + Choline phosphate + 3 H+ | golgi apparatus | - | PKNH_1258400 | -
SPODMl: Superoxide dismutase,lysosome | 2 H+ + 2 Superoxide anion -> Hydrogen peroxide + O2 | lysosome | - | - | -
SUCD3_u8m: Succinate dehydrogenase(ubiquinone-8),mitochondrial | Flavin adenine dinucleotide reduced + Ubiquinone-8 <-> Flavin adenine dinucleotide oxidized + Ubiquinol-8 | mitochondria | - | PKNH_0619600 and PKNH_1432200 and PKNH_1139300 | -
THIORDXm: Hydrogen peroxide reductase  thioredoxin   mitochondrial | Hydrogen peroxide + Reduced thioredoxin <-> 2 H2O + Oxidized thioredoxin | mitochondria | 1.11.1.15, 1.11.1.16 | PKNH_1256200 and (PKNH_0116700 or PKNH_1243400) | -
TRDR4m: Thioredoxin reductase(Glutathione) | Oxidized glutathione + Reduced thioredoxin <-> 2 Reduced glutathione + Oxidized thioredoxin | mitochondria | - | PKNH_1256200 | -
DSBCGT_1: Protein disulfide-isomerase | Protein disulfide isomerase II (oxidized) + 2 Reduced glutathione -> Protein disulfide isomerase II (reduced) + Oxidized glutathione | endoplasmic reticulum | - | PKNH_1322000 or PKNH_0932300 or PKNH_1248500 or PKNH_1208400 or PKNH_0717400 or PKNH_0925500 or PKNH_0921800 | -
DSBGGT_1: Protein disulfide-isomerase | Periplasmic disulfide isomerase/thiol-disulphide oxidase (oxidized) + 2 Reduced glutathione -> Periplasmic disulfide isomerase/thiol-disulphide oxidase (reduced) + Oxidized glutathione | endoplasmic reticulum | - | PKNH_1322000 or PKNH_0932300 or PKNH_1248500 or PKNH_1208400 or PKNH_0717400 or PKNH_0925500 or PKNH_0921800 | -
MI1456PK: Inositol-polyphosphate multikinase | ATP + 1D myo Inositol 1 4 5 6 tetrakisphosphate -> ADP + H+ + 1D myo Inositol 1 3 4 5 6 pentakisphosphate | cytosol | - | PKNH_1416800 or PKNH_0807000 or PKNH_1018300 | -
PPPGO_mt: Protoporphyrinogen oxidase | 1.5 O2 + Protoporphyrinogen IX -> 3 H2O + Protoporphyrin | mitochondria | - | PKNH_0612500 | -
DSAT_pmtcoa: Sphingosine N-acyltransferase | Palmitoyl-CoA (n-C16:0CoA) + Sphinganine -> Coenzyme A + N-(hexadecanoyl)-sphinganine(dihydroceramide) + H+ | cytosol | - | PKNH_1025400 or PKNH_1354400 | -
DHCRD1pf_18_0_16_0: Dihydroceramide desaturase(plasmodiumfalciparum) | N-(hexadecanoyl)-sphinganine(dihydroceramide) + Nicotinamide adenine dinucleotide phosphate -> N-(hexadecanoyl)-sphing-4-enine + H+ + Nicotinamide adenine dinucleotide phosphate - reduced | cytosol | - | - | -
UGCG_18_1_16_0: UGCG 18 1 16 0 | N-(hexadecanoyl)-sphing-4-enine + UDPglucose -> N-(hexadecanoyl)-1- -glucosyl-sphing-4-enine + H+ + UDP | cytosol | - | PKNH_0939400 | -
DSAT_stcoa: Sphingosine N-acyltransferase | Sphinganine + Stearoyl-CoA (n-C18:0CoA) -> Coenzyme A + N-(octadecanoyl)-sphinganine + H+ | cytosol | - | PKNH_1025400 or PKNH_1354400 | -
DHCRD1pf_18_0_18_0: Dihydroceramide desaturase(plasmodiumfalciparum) | N-(octadecanoyl)-sphinganine + Nicotinamide adenine dinucleotide phosphate -> N-(octadecanoyl)-sphing-4-enine + H+ + Nicotinamide adenine dinucleotide phosphate - reduced | cytosol | - | - | -
UGCG_18_1_18_0: Ceramide glucosyl transferase | N-(octadecanoyl)-sphing-4-enine + UDPglucose -> N-(-9Z-octadecanoyl)-1- -glucosyl-sphing-4-enine + H+ + UDP | cytosol | - | PKNH_0939400 | -
UGCG_18_1_18_0_9z: UGCG 18 1 18 0 9z | N-(octadecanoyl)-sphing-4-enine + UDPglucose -> N-(octadecanoyl)-1- -glucosyl-sphing-4-enine + H+ + UDP | cytosol | - | PKNH_0939400 | -
FACOAL240i: Lignoceric acid activation | ATP + Coenzyme A + Lignoceric acid or tetracosanoicacid C24:0 -> AMP + Lignocericyl coenzyme A + Diphosphate | cytosol | - | PKNH_0405800 or PKNH_1007700 or PKNH_1130800 or PKNH_1458600 or PKNH_1144300 | -
DSAT_lignocoa: Sphingosine N-acyltransferase | Lignocericyl coenzyme A + Sphinganine -> Coenzyme A + N-(tetracosanoyl)-sphinganine + H+ | cytosol | - | PKNH_1025400 or PKNH_1354400 | -
DHCRD1pf_18_0_24_0: Dihydroceramide desaturase(plasmodiumfalciparum) | N-(tetracosanoyl)-sphinganine + Nicotinamide adenine dinucleotide phosphate -> N-(tetracosanoyl)-sphing-4-enine + H+ + Nicotinamide adenine dinucleotide phosphate - reduced | cytosol | - | - | -
UGCG_18_1_24_0: UGCG 18 1 24 0 | N-(tetracosanoyl)-sphing-4-enine + UDPglucose -> N-(tetracosanoyl)-1- -glucosyl-sphing-4-enine + H+ + UDP | cytosol | - | PKNH_0939400 | -
GPAM_pf_20_4: Glycerol-3-phosphate acyl transferase(C20:4) | C20:4-CoA + Glycerol 3-phosphate -> Lysophosphatidic acid(plasmodium,C20:4) + Coenzyme A | cytosol | - | PKNH_1431900 or PKNH_1418900 | -
AGPAT1_20_4_20_5: 1-acylglycerol-3-phosphateO-acyltransferase 1(C20:4,C20:4) | Lysophosphatidic acid(plasmodium,C20:4) + C20:4-CoA -> Coenzyme A + Phosphatidic acid(plasmodium,C20:4,C20:4) | cytosol | - | PKNH_1238000 | -
CDS_20_4_20_5: Phosphatidatecytidylyl transferase(C20:4,C20:4) | CTP + H+ + Phosphatidic acid(plasmodium,C20:4,C20:4) -> CDP diacylglycerol(plasmodium,C20:4,C20:4) + Diphosphate | cytosol | - | PKNH_1348400 | -
PPAP_20_4_20_5: Phosphatidic acid phosphatase(C20:4,C20:4) | H2O + Phosphatidic acid(plasmodium,C20:4,C20:4) -> Diacylglycerol(plasmodium,C20:4,C20:4) + Phosphate | cytosol | - | PKNH_0839900 or PKNH_0113300 | -
DAGK_20_4_20_4: Diacylglycerol Kinase(C20:4,C20:4) | ATP + Diacylglycerol(plasmodium,C20:4,C20:4) -> ADP + H+ + Phosphatidic acid(plasmodium,C20:4,C20:4) | cytosol | - | PKNH_1209600 or PKNH_0729100 | -
CEPTE_20_4_20_5: Ethanolamine phospho transferase(C20:4,C20:4) | CDPethanolamine + Diacylglycerol(plasmodium,C20:4,C20:4) -> CMP + H+ + Phosphatidyl ethanolamine(plasmodium,C20:4,C20:4) | cytosol | - | PKNH_1121500 | -
CLPNSm_pf: Cardiolipin Synthase,mitochondria | 2 Phosphatidyl glycerol(plasmodium) -> Cardiolipin(plasmodium) + Glycerol | mitochondria | - | PKNH_1140800 | -
3OAR40c: 3-oxoacyl-[acyl-carrier-protein]reductase(n-C4:0),apicoplast | Acetoacetyl-ACP + H+ + Nicotinamide adenine dinucleotide phosphate - reduced <-> (3R)-3-Hydroxyacyl-[acyl-carrier protein] + Nicotinamide adenine dinucleotide phosphate | chloroplast | - | PKNH_0720900 | -
3HAD40c: 3-hydroxyacyl-[acyl-carrier-protein]dehydratase(n-C4:0),apicoplast | (3R)-3-Hydroxyacyl-[acyl-carrier protein] -> But-2-enoyl-[acyl-carrier protein] + H2O | chloroplast | - | PKNH_1205800 | -
3PGP: 3-phosphoglycerate phosphatase | 3-Phospho-D-glycerate + H2O -> (R)-Glycerate + Phosphate | cytosol | - | PKNH_0505100 | -
4NPHPP: 4-Nitrophenylphosphate phosphatase | 4-Nitrophenyl phosphate + H2O -> 4-Nitrophenol + Phosphate | cytosol | - | PKNH_1424000 | -
ACPS1c: Acyl-carrier protein synthase(apicoplast) | Apoprotein + Coenzyme A -> Acyl carrier protein + H+ + Adenosine 3',5'-bisphosphate | chloroplast | - | PKNH_0513000 | -
SMSg_18_1_16_0_pchol_16_0_16_0: SMSg 18 1 16 0 pchol 16 0 16 0 | N-(hexadecanoyl)-sphing-4-enine + Phosphatidyl choline(plasmodium,C16:0,C16:0) -> Diacylglycerol(plasmodium,C16:0,C16:0) + N-(hexadecanoyl)-sphing-4-enine-1-phosphocholine | golgi apparatus | - | PKNH_1125100 or PKNH_1125200 | -
SMPD3pfg_18_1_16_0: SMPD3pfg 18 1 16 0 | H2O + N-(hexadecanoyl)-sphing-4-enine-1-phosphocholine -> Choline phosphate + N-(hexadecanoyl)-sphing-4-enine + H+ | golgi apparatus | - | PKNH_1458400 | -
SMSg_18_1_16_0_pchol_16_0_18_1: SMSg 18 1 16 0 pchol 16 0 18 1 | N-(hexadecanoyl)-sphing-4-enine + Phosphatidyl choline(plasmodium,C16:0,C18:1) -> Diacylglycerol(plasmodium,C16:0,C18:1) + N-(hexadecanoyl)-sphing-4-enine-1-phosphocholine | golgi apparatus | - | PKNH_1125100 or PKNH_1125200 | -
SMSg_18_1_16_0_pchol_16_0_18_0: SMSg 18 1 16 0 pchol 16 0 18 0 | N-(hexadecanoyl)-sphing-4-enine + Phosphatidyl choline(plasmodium,C16:0,C18:0) -> Diacylglycerol(plasmodium,C16:0,C18:0) + N-(hexadecanoyl)-sphing-4-enine-1-phosphocholine | golgi apparatus | - | PKNH_1125100 or PKNH_1125200 | -
SMSg_18_1_16_0_pchol_18_1_18_1: SMSg 18 1 16 0 pchol 18 1 18 1 | N-(hexadecanoyl)-sphing-4-enine + Phosphatidyl choline(plasmodium,C18:1,C18:1) -> Diacylglycerol(plasmodium,C18:1,C18:1) + N-(hexadecanoyl)-sphing-4-enine-1-phosphocholine | golgi apparatus | - | PKNH_1125100 or PKNH_1125200 | -
SMSg_18_1_16_0_pchol_18_1_18_2: SMSg 18 1 16 0 pchol 18 1 18 2 | N-(hexadecanoyl)-sphing-4-enine + Phosphatidyl choline(plasmodium,C18:1,C18:2) -> Diacylglycerol(plasmodium,C18:1,C18:2) + N-(hexadecanoyl)-sphing-4-enine-1-phosphocholine | golgi apparatus | - | PKNH_1125100 or PKNH_1125200 | -
SMSg_18_1_16_0_pchol_18_2_18_2: SMSg 18 1 16 0 pchol 18 2 18 2 | N-(hexadecanoyl)-sphing-4-enine + Phosphatidyl choline(plasmodium,C18:2,C18:2) -> Diacylglycerol(plasmodium,C18:2,C18:2) + N-(hexadecanoyl)-sphing-4-enine-1-phosphocholine | golgi apparatus | - | PKNH_1125100 or PKNH_1125200 | -
SMPD3pfg_18_1_18_0: Sphingomyelin phosphodiesterase 3,neutral membrane(neutral sphingomyelinaseII) | H2O + N-(octadecanoyl)-sphing-4-enine-1-phosphocholine -> Choline phosphate + N-(octadecanoyl)-sphing-4-enine + H+ | golgi apparatus | - | PKNH_1458400 | -
SMSg_18_1_18_0_pchol_16_0_16_0: Sphingomyelin synthase | N-(octadecanoyl)-sphing-4-enine + Phosphatidyl choline(plasmodium,C16:0,C16:0) -> Diacylglycerol(plasmodium,C16:0,C16:0) + N-(octadecanoyl)-sphing-4-enine-1-phosphocholine | golgi apparatus | - | PKNH_1125100 or PKNH_1125200 | -
SMSg_18_1_18_0_pchol_16_0_18_1: Sphingomyelin synthase | N-(octadecanoyl)-sphing-4-enine + Phosphatidyl choline(plasmodium,C16:0,C18:1) -> Diacylglycerol(plasmodium,C16:0,C18:1) + N-(octadecanoyl)-sphing-4-enine-1-phosphocholine | golgi apparatus | - | PKNH_1125100 or PKNH_1125200 | -
SMSg_18_1_18_0_pchol_16_0_18_0: Sphingomyelin synthase | N-(octadecanoyl)-sphing-4-enine + Phosphatidyl choline(plasmodium,C16:0,C18:0) -> Diacylglycerol(plasmodium,C16:0,C18:0) + N-(octadecanoyl)-sphing-4-enine-1-phosphocholine | golgi apparatus | - | PKNH_1125100 or PKNH_1125200 | -
SMSg_18_1_18_0_pchol_18_1_18_1: Sphingomyelin synthase | N-(octadecanoyl)-sphing-4-enine + Phosphatidyl choline(plasmodium,C18:1,C18:1) -> Diacylglycerol(plasmodium,C18:1,C18:1) + N-(octadecanoyl)-sphing-4-enine-1-phosphocholine | golgi apparatus | - | PKNH_1125100 or PKNH_1125200 | -
SMSg_18_1_18_0_pchol_18_1_18_2: Sphingomyelin synthase | N-(octadecanoyl)-sphing-4-enine + Phosphatidyl choline(plasmodium,C18:1,C18:2) -> Diacylglycerol(plasmodium,C18:1,C18:2) + N-(octadecanoyl)-sphing-4-enine-1-phosphocholine | golgi apparatus | - | PKNH_1125100 or PKNH_1125200 | -
SMSg_18_1_18_0_pchol_18_2_18_2: Sphingomyelin synthase | N-(octadecanoyl)-sphing-4-enine + Phosphatidyl choline(plasmodium,C18:2,C18:2) -> Diacylglycerol(plasmodium,C18:2,C18:2) + N-(octadecanoyl)-sphing-4-enine-1-phosphocholine | golgi apparatus | - | PKNH_1125100 or PKNH_1125200 | -
SMPD3pfg_18_1_24_0: Sphingomyelin phosphodiesterase 3,neutral membrane(neutral sphingomyelinaseII) | H2O + N-(tetracosanoyl)-sphing-4-enine-1-phosphocholine -> Choline phosphate + N-(tetracosanoyl)-sphing-4-enine + H+ | golgi apparatus | - | PKNH_1458400 | -
SMSg_18_1_24_0_pchol_16_0_16_0: Sphingomyelin synthase | N-(tetracosanoyl)-sphing-4-enine + Phosphatidyl choline(plasmodium,C16:0,C16:0) -> Diacylglycerol(plasmodium,C16:0,C16:0) + N-(tetracosanoyl)-sphing-4-enine-1-phosphocholine | golgi apparatus | - | PKNH_1125100 or PKNH_1125200 | -
SMSg_18_1_24_0_pchol_16_0_18_1: Sphingomyelin synthase | N-(tetracosanoyl)-sphing-4-enine + Phosphatidyl choline(plasmodium,C16:0,C18:1) -> Diacylglycerol(plasmodium,C16:0,C18:1) + N-(tetracosanoyl)-sphing-4-enine-1-phosphocholine | golgi apparatus | - | PKNH_1125100 or PKNH_1125200 | -
SMSg_18_1_24_0_pchol_16_0_18_0: Sphingomyelin synthase | N-(tetracosanoyl)-sphing-4-enine + Phosphatidyl choline(plasmodium,C16:0,C18:0) -> Diacylglycerol(plasmodium,C16:0,C18:0) + N-(tetracosanoyl)-sphing-4-enine-1-phosphocholine | golgi apparatus | - | PKNH_1125100 or PKNH_1125200 | -
SMSg_18_1_24_0_pchol_18_1_18_1: Sphingomyelin synthase | N-(tetracosanoyl)-sphing-4-enine + Phosphatidyl choline(plasmodium,C18:1,C18:1) -> Diacylglycerol(plasmodium,C18:1,C18:1) + N-(tetracosanoyl)-sphing-4-enine-1-phosphocholine | golgi apparatus | - | PKNH_1125100 or PKNH_1125200 | -
SMSg_18_1_24_0_pchol_18_1_18_2: Sphingomyelin synthase | N-(tetracosanoyl)-sphing-4-enine + Phosphatidyl choline(plasmodium,C18:1,C18:2) -> Diacylglycerol(plasmodium,C18:1,C18:2) + N-(tetracosanoyl)-sphing-4-enine-1-phosphocholine | golgi apparatus | - | PKNH_1125100 or PKNH_1125200 | -
SMSg_18_1_24_0_pchol_18_2_18_2: Sphingomyelin synthase | N-(tetracosanoyl)-sphing-4-enine + Phosphatidyl choline(plasmodium,C18:2,C18:2) -> Diacylglycerol(plasmodium,C18:2,C18:2) + N-(tetracosanoyl)-sphing-4-enine-1-phosphocholine | golgi apparatus | - | PKNH_1125100 or PKNH_1125200 | -